EC 1.21.98.1: cyclic dehypoxanthinyl futalosine synthase (BRENDA)
Reaction: dehypoxanthine futalosine + S-adenosyl-L-methionine = cyclic dehypoxanthinyl futalosine + 5'-deoxyadenosine + L-methionine
Class: Oxidoreductases > Catalysing the reaction X-H + Y-H = X-Y > With other, known, physiological acceptors
Synonyms: cyclic dehypoxanthine futalosine synthetase, cyclic DHFL synthetase, dehypoxanthinyl futalosine cyclase, DHFL cyclase, MqnC
BRENDA pathways: 1,4-dihydroxy-6-naphthoate biosynthesis
KEGG pathways: Biosynthesis of secondary metabolites; Ubiquinone and other terpenoid-quinone biosynthesis
MetaCyc pathways: 1,4-dihydroxy-6-naphthoate biosynthesis I; 1,4-dihydroxy-6-naphthoate biosynthesis II

Protein in Halalkalibacterium halodurans: mqnC (Q9K864) [Cooper 2013]
Natural substrates and products in Halalkalibacterium halodurans: dehypoxanthine futalosine + S-adenosyl-L-methionine -> cyclic dehypoxanthine futalosine + 5'-deoxyadenosine + L-methionine [Cooper 2013]
Substrates and products in Halalkalibacterium halodurans: dehypoxanthine futalosine + S-adenosyl-L-methionine -> cyclic dehypoxanthine futalosine + 5'-deoxyadenosine + L-methionine (dehypoxanthine futalosine i.e. 3-[3-[(2R,3S,4R)-3,4,5-trihydroxytetrahydrofuran-2-yl]propanoyl]benzoate; product: cyclic dehypoxanthinyl futalosine i.e. (2R,3S,4R)-3,4,5-trihydroxy-4'-oxo-3',4,4',5-tetrahydro-2'H,3H-spiro[furan-2,1'-naphthalene]-6'-carboxylate) [Cooper 2013]
Metals and ions in Halalkalibacterium halodurans: [4Fe-4S] cluster (4Fe-4S cluster-dependent enzyme) [Cooper 2013]
Function in Halalkalibacterium halodurans: physiological function (the enzyme is part of the futalosine pathway for menaquinone biosynthesis) [Cooper 2013]
pH optimum in Halalkalibacterium halodurans: 7.5 (assay at) [Cooper 2013]
Cloning in Halalkalibacterium halodurans: recombinant plasmid encoding mqnC from Bacillus halodurans C-125 is introduced into Escherichia coli BL21(DE3)-T1R containing the Escherichia coli suf operon for coexpression of His6-MqnC with iron-sulfur cluster biogenesis proteins [Cooper 2013]
Purification in Halalkalibacterium halodurans: anaerobic purification by nickel affinity chromatography [Cooper 2013]
Names used in Halalkalibacterium halodurans: dehypoxanthinyl futalosine cyclase [Cooper 2013]; DHFL cyclase [Cooper 2013]; MqnC [Cooper 2013]

Protein in Streptomyces coelicolor: mqnC (Q9XAP2) [Hiratsuka 2008, Yajima 2011]
Substrates and products in Streptomyces coelicolor: dehypoxanthine futalosine + S-adenosyl-L-methionine -> cyclic dehypoxanthine futalosine + 5'-deoxyadenosine + L-methionine [Hiratsuka 2008]
Function in Streptomyces coelicolor: physiological function (a gene disruption mutant requires menaquinone for growth) [Hiratsuka 2008]; physiological function (a gene disruption mutant grows efficiently in presence of synthetic cyclic dehypoxanthine futalosine) [Yajima 2011]
Names used in Streptomyces coelicolor: MqnC [Hiratsuka 2008]; cyclic dehypoxanthine futalosine synthetase [Yajima 2011]; cyclic DHFL synthetase [Yajima 2011]

Protein in Halalkalibacterium halodurans C-125: mqnC (Q9K864) [Cooper 2013]
Natural substrates and products in Halalkalibacterium halodurans C-125: dehypoxanthine futalosine + S-adenosyl-L-methionine -> cyclic dehypoxanthine futalosine + 5'-deoxyadenosine + L-methionine [Cooper 2013]
Substrates and products in Halalkalibacterium halodurans C-125: dehypoxanthine futalosine + S-adenosyl-L-methionine -> cyclic dehypoxanthine futalosine + 5'-deoxyadenosine + L-methionine (dehypoxanthine futalosine i.e. 3-[3-[(2R,3S,4R)-3,4,5-trihydroxytetrahydrofuran-2-yl]propanoyl]benzoate; product: cyclic dehypoxanthinyl futalosine i.e. (2R,3S,4R)-3,4,5-trihydroxy-4'-oxo-3',4,4',5-tetrahydro-2'H,3H-spiro[furan-2,1'-naphthalene]-6'-carboxylate) [Cooper 2013]

Protein in Streptomyces coelicolor ATCC BAA-471: mqnC (Q9XAP2) [Hiratsuka 2008, Yajima 2011]
Substrates and products in Streptomyces coelicolor ATCC BAA-471: dehypoxanthine futalosine + S-adenosyl-L-methionine -> cyclic dehypoxanthine futalosine + 5'-deoxyadenosine + L-methionine [Hiratsuka 2008]

References:
[Hiratsuka 2008] Hiratsuka, T.; Furihata, K.; Ishikawa, J.; Yamashita, H.; Itoh, N.; Seto, H.; Dairi, T. An alternative menaquinone biosynthetic pathway operating in microorganisms (2008), Science, 321, 1670-1673.
[Cooper 2013] Cooper, L.E.; Fedoseyenko, D.; Abdelwahed, S.H.; Kim, S.H.; Dairi, T.; Begley, T.P. In vitro reconstitution of the radical S-adenosylmethionine enzyme MqnC involved in the biosynthesis of futalosine-derived menaquinon (2013), Biochemistry, 52, 4592-4594.
[Yajima 2011] Yajima, A.; Kouno, S.; Dairi, T.; Mogi, M.; Katsuta, R.; Seto, H.; Nukada, T. Synthesis of (+-)-cyclic dehypoxanthine futalosine, the biosynthetic intermediate in an alternative biosynthetic pathway for menaquinones (2011), Tetrahedron Lett., 52, 4934-4937.